Reaction: 2-Amino-4-hydroxybenzaldehyde + H2O2 = 2-amino-4-methylphenol + O2
Not balanced or not checked.

The same reaction in each source database:
- SABIO-RK: O2 + 2-Amino-p-cresol = H2O2 + 2-Amino-4-hydroxybenzaldehyde

Names: vanillyl-alcohol oxidase
EC numbers: 1.1.3.38 (vanillyl-alcohol oxidase)
Source identifiers: SABIO-RK 9659
MetaNetX MNXR133886
